Organism: Mus musculus
Source: CORUM 5.0

Subunits:
- Dixdc1
- Dvl2
- Rac1

Complex: Ccd1-Dvl2-Rac complex